# Erythronate-4-phosphate dehydrogenase (pdxB, b2320, UniProt P05459)

Organism: Escherichia coli K-12 MG1655
EC: 1.1.1.290
Location: Cytoplasm (Potential)
General function: Involved in oxidoreductase activity, acting on the CH-OH group of donors, NAD or NADP as acceptor
Specific function: Catalyzes the oxidation of erythronate-4-phosphate to 3- hydroxy-2-oxo-4-phosphonooxybutanoate

## Metabolites
2-Oxo-3-hydroxy-4-phosphobutanoic acid; 4-Phospho-D-erythronate; Hydrogen ion; NAD; NADH

## Gene Ontology
Component: cell part; cytoplasm; intracellular part
Function: 4-phosphoerythronate dehydrogenase activity; binding; catalytic activity; cofactor binding; NAD or NADH binding; nucleotide binding; oxidoreductase activity; oxidoreductase activity, acting on CH-OH group of donors; oxidoreductase activity, acting on the CH-OH group of donors, NAD or NADP as acceptor
Process: metabolic process; pyridoxine biosynthetic process; pyridoxine metabolic process; small molecule metabolic process; vitamin B6 metabolic process; vitamin metabolic process; water-soluble vitamin metabolic process

## References
PMID 2991861, PMID 3029016, PMID 9278503, PMID 16738553, PMID 11844765, PMID 2681152, PMID 9205837, PMID 9696782, PMID 8595869